Organism: Homo sapiens
Location: Nucleus
General function: Involved in sequence-specific DNA binding transcription factor activity
Specific function: This protein binds the cAMP response element (CRE) (consensus:5'-GTGACGT[AC][AG]-3'), a sequence present in many viral and cellular promoters. Represses transcription from promoters with ATF sites. It may repress transcription by stabilizing the binding of inhibitory cofactors at the promoter. Isoform 2 activates transcription presumably by sequestering inhibitory cofactors away from the promoters
Domains: bZIP_1 (PF00170)

Associated metabolites
Cyclic AMP

Gene Ontology
Component: nucleus; intracellular membrane-bounded organelle; membrane-bounded organelle; organelle
Function: protein dimerization activity; sequence-specific dna binding transcription factor activity; sequence-specific dna binding; dna binding; nucleic acid binding; protein binding; binding
Process: regulation of gene expression; regulation of transcription; regulation of transcription, dna-dependent; regulation of macromolecule metabolic process; regulation of metabolic process; regulation of biological process; biological regulation

References
PMID 15489334, PMID 14759258, PMID 2516827, PMID 7515060

Protein: Cyclic AMP-dependent transcription factor ATF-3 (gene ATF3, UniProt P18847, HMDBP08113, locus 1q32.3); also called Activating transcription factor 3, cAMP-dependent transcription factor ATF-3